MIR770 (Homo sapiens): relations recorded in Comparative Toxicogenomics Database

MIR770 is affected by Diosbulbin B [PMID 30145177]; benzo[a]pyrene [PMID 27901495]; hydrogen peroxide [PMID 26339600]; valproic acid [PMID 29154799].